Rienksma2014 - Genome-scale constraint-based metabolic model of M.tuberculosis (BioModels MODEL1411110000): Porphyrin and chlorophyll metabolism
Organism: Mycobacterium tuberculosis
2 reactions and 2 genes.

reaction | equation | compartment | EC | gene rule | PMID
CYSG1: R03947 | NAD+ + Precorrin 2 => H+ + NADH + Sirohydrochlorin | cytoplasm | 1.3.1.76 | Rv2847c | -
CHE1: R02864 | Fe2+ + Sirohydrochlorin => 2 H+ + Siroheme | cytoplasm | 4.99.1.4 | Rv2393 | -